XAC1548 - Xanthomonadales
Xanthomonadales, RegPrecise 3

Biological process: Multidrug resistance; Multidrug efflux
Regulator family: GntR/Others
Regulator type: Transcription factor
Genomes: Xanthomonas campestris pv. campestris str. ATCC 33913 (4 genes); Stenotrophomonas maltophilia K279a (4 genes); Xanthomonas axonopodis pv. citri str. 306 (4 genes)
Most common sites: CGGTGTACTACCTTACTACCACACCA, CGGTGTTATAGTTGAATACAAAACCA, TGGTGTACTACCTTACTACCACACCA, CGGTGTTATAGTTGCATACAACACCA, CGGTGTTATAGTTGAATACAACACCA

Regulated gene orthologs, most conserved first:
- XAC0231 (hypothetical protein): 3 of 3 genomes (XCC0210, Smlt0201, XAC0231)
- XAC1548 (Transcriptional regulator, GntR family): 3 of 3 genomes (XCC1500, Smlt3185, XAC1548)
- XAC1547 (ABC transporter, ATP-binding protein): 3 of 3 genomes (XCC1499, Smlt3186, XAC1547)
- XAC1546 (ABC transporter, permease protein): 3 of 3 genomes (XCC1498, Smlt3187, XAC1546)
